Reaction class: C1b-C2b:*-*:C1b+C1y-C2b+C1y; C1b-C2b:*-*:C1b+C5a-C2b+C5a
KEGG reaction class RC01944 (atom-type changes at the reaction centre, the different atoms and the matched atoms)

Substrate-product pairs:
(13E)-11alpha-Hydroxy-9,15-dioxoprost-13-enoate / 11alpha-Hydroxy-9,15-dioxoprostanoate
(5Z)-11alpha-Hydroxy-9,15-dioxoprostanoate / (5Z,13E)-11alpha-Hydroxy-9,15-dioxoprost-5,13-dienoate

Reactions:
(5Z)-11alpha-Hydroxy-9,15-dioxoprostanoate + NAD+ <=> (5Z,13E)-11alpha-Hydroxy-9,15-dioxoprost-5,13-dienoate + NADH + H+ (R04556)
(5Z)-11alpha-Hydroxy-9,15-dioxoprostanoate + NADP+ <=> (5Z,13E)-11alpha-Hydroxy-9,15-dioxoprost-5,13-dienoate + NADPH + H+ (R04557)
11alpha-Hydroxy-9,15-dioxoprostanoate + NAD+ <=> (13E)-11alpha-Hydroxy-9,15-dioxoprost-13-enoate + NADH + H+ (R13041)
11alpha-Hydroxy-9,15-dioxoprostanoate + NADP+ <=> (13E)-11alpha-Hydroxy-9,15-dioxoprost-13-enoate + NADPH + H+ (R13042)

Pathways:
Arachidonic acid metabolism (rn00590)

Orthologs:
prostaglandin reductase 3 [EC:1.3.1.48] (K07119)
prostaglandin reductase 1 [EC:1.3.1.74 1.3.1.48] (K13948)
prostaglandin reductase 2 [EC:1.3.1.48] (K13949)
